Pathway figure: Structure of MSH and pathway for its biosynthesis from 1-l-myo-inositol-1-phosphate (Ins-P)
Paper: Mycothiol Import by Mycobacterium smegmatis and Function as a Resource for Metabolic Precursors and Energy Production . Krzysztof P. Bzymek, et al. J Bacteriol. 2007 Oct;189(19):6796-6805. PMC2045207, F1
